Functional Regulatory Divergence of the Innate Immune System in Interspecific Drosophila Hybrids
Functional Regulatory Divergence of the Innate Immune System in Interspecific Drosophila Hybrids. Erin M. Hill-Burns, et al. Mol Biol Evol. 2010 Nov;27(11):2596-2605. PMC3107606, F IG . 5

Genes uniquely induced in F1 hybrids throughout humoral immune pathways. Genes in black are induced only in hybrids 6 (A) or 12 h (B) after infection with Serratia marcescens. Pathway genes and interactions included based on information in previous studies (; ; ; ; ; ).

Candidate Drosophila melanogaster genes, from OCR of the figure and alias matching: GNBP3, PGRP-SA, PGRP-SD, imd, GNBP1, PGRP-LE, PGRP-LC, ben, aPKC, ref(2)P, Dredd, Dif, dnr1, AttA, CecC
